Candidate Homo sapiens genes, from OCR of the figure and alias matching: PRNP, ERCC8, CSH1, HSPA9, EFS

Caption: A proposed model describing the apoptotic cell signaling events during oxidative and ER stress-induced cell death in PrP and PrPko cells. BFA and TUN induce activation of caspase-12 and caspase-8; H2O2 induces ROS production ; BFA, TUN, and H2O2 all activate caspase-9 which activates caspase-3, which then mediates proteolytic activation of PKCδ. Protealytically cleaved PKCδ induces DNA fragmentation and apoptotic cell death. The inhibitory action of pharmacological inhibitors: MnTBAP (ROS inhibitor); CsA, cyclosporine A (MPT, mitochondrial permeability transition pore inhibitor); Z-IETD-FMK (caspase-8 inhibitor); Z-LEHD-FMK (caspase-9 inhibitor); Z-DEVD-FMK (caspase-3 inhibitor); rottlerin (PKCδ inhibitor; and (loss-of-function dominant negative mutants (PKCδD327A-CRM and PKCδ K376R-DNM) are shown in the proposed pathway. In essence, our data suggest that PrPc protects against oxidative stress and exacerbates ER stress-induced apoptotic cell death signaling events.
Paper: Opposing Role of Prion Protein in Oxidative Stress- and ER Stress-induced Apoptotic Signaling. Vellareddy Anantharam, et al. Free Radic Biol Med. ;45(11):1530-1541. PMC2628483, F11
Pathway figure: A proposed model describing the apoptotic cell signaling events during oxidative and ER stress-induced cell death in PrP and PrPko cells
